MNXR135410: reaction in the MetaNetX namespace

Reaction: AH2 + phosphonoacetaldehyde = 2-hydroxyethylphosphonate + A
Not balanced or not checked.

The same reaction in each source database:
- ModelSEED rxn06885: Phosphonoacetaldehyde + AH2 = 2-Hydroxyethylphosphonate + A
